MetaCyc pathway: chelerythrine biosynthesis

11 reactions in ModelSEED biochemistry, ordered through shared intermediates.

1. rxn02710 | (S)-Reticuline:oxygen oxidoreductase (methylene-bridge-forming) | O2 + (+)-Reticuline => H2O2 + H+ + (S)-Scoulerine | EC 1.21.3.3
2. rxn02713 | S-Adenosyl-L-methionine:(S)-scoclaurine 9-O-methyltransferase | S-Adenosyl-L-methionine + (S)-Scoulerine <=> S-Adenosyl-homocysteine + H+ + Isocorypalmine | EC 2.1.1.117
3. rxn03051 | (S)-tetrahydrocolumbamine, NADPH:oxygen oxidoreductase (methylenedioxy-bridge-forming) | NADPH + O2 + H+ + Isocorypalmine => 2 H2O + NADP + (S)-Canadine | EC 1.14.21.5
4. rxn13993 | S-adenosyl-L-methionine:(S)-canadine N-methyltransferase | S-Adenosyl-L-methionine + (S)-Canadine <=> S-Adenosyl-homocysteine + (S)-N-Methylcanadine | EC 2.1.1.122
5. rxn02715 | (S)-N-methylcanadine,NADPH:oxygen oxidoreductase (14-hydroxylating) | NADPH + O2 + (S)-N-Methylcanadine => H2O + NADP + Allocryptopine | EC 1.14.13.37
6. rxn42009 | unnamed reaction | O2 + Allocryptopine + Reduced flavin <=> H2O + H+ + Flavin + 6-hydroxy-allocryptopine
7. rxn42996 | unnamed reaction | 6-hydroxy-allocryptopine => 2 H2O + 12,13-dihydrochelerythrine
8. rxn40748 | dihydrobenzophananthridine oxidase | O2 + H+ + 12,13-dihydrochelerythrine => H2O2 + Chelerythrine | EC 1.5.3.12
9. rxn46349 | unnamed reaction | Chelerythrine + NADH-P-OR-NOP <=> NAD-P-OR-NOP + 12,13-dihydrochelerythrine
10. rxn41547 | unnamed reaction | O2 + Isocorypalmine + Reduced flavin <=> 2 H2O + H+ + (S)-Canadine + Flavin | EC 1.14.19.68
11. rxn42626 | unnamed reaction | O2 + (S)-N-Methylcanadine + Reduced flavin <=> H2O + 2 H+ + Allocryptopine + Flavin | EC 1.14.14.97

Classes: Isoquinoline and Benzylisoquinoline Alkaloid Biosynthesis; Alkaloid Biosynthesis; Nitrogen-Containing Secondary Compound Biosynthesis; Secondary Metabolite Biosynthesis